Reaction: acetyl-CoA (MNXM1104266) + an aliphatic alcohol (MNXM94387) = CoA (MNXM727276) + an acetyl ester (MNXM729087)
Not balanced or not checked.
Compounds:
- acetyl-CoA (MNXM1104266; chebi:57288), C23H34N7O17P3S, charge -4, SMILES CC(=O)SCCNC(=O)CCNC(=O)[C@H](O)C(C)(C)COP(=O)([O-])OP(=O)([O-])OC[C@H]1O[C@@H](N2C=NC3=C2N=CN=C3N)[C@H](O)[C@@H]1OP(=O)([O-])[O-]
- an aliphatic alcohol (MNXM94387; chebi:2571), H4O*, charge 0, SMILES [H]O[*]([H])([H])[H]
- CoA (MNXM727276; chebi:57287), C21H32N7O16P3S, charge -4, SMILES CC(C)(COP(=O)([O-])OP(=O)([O-])OC[C@H]1O[C@@H](N2C=NC3=C2N=CN=C3N)[C@H](O)[C@@H]1OP(=O)([O-])[O-])[C@@H](O)C(=O)NCCC(=O)NCCS
- an acetyl ester (MNXM729087; chebi:47622), C2H3O2*, charge 0, SMILES [*]OC(C)=O

The same reaction in each source database:
- Rhea: an aliphatic alcohol + acetyl-CoA = an acetyl ester + CoA

Names: alcohol O-acetyltransferase
EC numbers: 2.3.1.84 (alcohol O-acetyltransferase)
Source identifiers: Rhea 17229
MetaNetX MNXR165861
